MNXR167562: phospholipase D

Reaction: a 1-acyl-sn-glycero-3-phosphocholine (MNXM1108002) + H2O (WATER) = a 1-acyl-sn-glycero-3-phosphate (MNXM728506) + choline (MNXM90)
Not balanced or not checked.
Compounds:
- a 1-acyl-sn-glycero-3-phosphocholine (MNXM1108002; chebi:58168), C9H19NO7P*, charge 0, SMILES [*]C(=O)OC[C@@H](O)COP(=O)([O-])OCC[N+](C)(C)C
- H2O (WATER; mnx:WATER), H2O, charge 0, SMILES [H]O[H]
- a 1-acyl-sn-glycero-3-phosphate (MNXM728506; chebi:57970), C4H6O7P*, charge -2, SMILES [*]C(=O)OC[C@@H](O)COP(=O)([O-])[O-]
- choline (MNXM90; chebi:15354), C5H14NO, charge 1, SMILES C[N+](C)(C)CCO
EC numbers: 3.1.4.4 (phospholipase D)

The same reaction in each source database:
- Rhea 38995: a 1-acyl-sn-glycero-3-phosphocholine + H2O = a 1-acyl-sn-glycero-3-phosphate + choline + H(+)
